A compound

Properties:
* Formula: C12H15NO3
* Exact mass: 221.1052
* Mol weight: 221.25

Classification:
* Pesticides > Pesticides > Insecticides > Carbamate insecticides

The compound described above: Carbofuran
KEGG compound C14291
Also called: 2,2-Dimethyl-2,3-dihydro-7-benzofuranyl N-methylcarbamate

Cross-references:
* CAS: 1563-66-2
* PubChem: 17395291
* ChEBI: 34611
* NIKKAJI: J3.369C
